glycolysis III (from glucose) (MetaCyc pathway)

14 reactions in ModelSEED biochemistry, ordered through shared intermediates.

1. ATP + D-Glucose <=> ADP + H+ + D-glucose-6-phosphate
  ATP:D-glucose 6-phosphotransferase, rxn00216; EC 2.7.1.1, 2.7.1.2; dG'0 -3.3 +/- 0.3 kcal/mol (openTECR)
2. D-glucose-6-phosphate <=> beta-D-Fructose 6-phosphate
  Glucose 6 Phosphate Isomerase, rxn33838; EC 5.3.1.9; dG'0 0.7 +/- 0.3 kcal/mol (openTECR)
3. ATP + beta-D-Fructose 6-phosphate <=> ADP + H+ + beta-D-Fructose 1,6-bisphosphate
  ATP:D-fructose-6-phosphate 1-phosphotransferase, rxn15493; EC 2.7.1.11; dG'0 -4.7 +/- 0.7 kcal/mol (openTECR)
4. beta-D-Fructose 1,6-bisphosphate <=> Glycerone-phosphate + Glyceraldehyde3-phosphate
  beta-D-fructose-1,6-bisphosphate D-glyceraldehyde-3-phosphate-lyase (glycerone-phosphate-forming), rxn15116; EC 4.1.2.13; dG'0 5.6 +/- 0.5 kcal/mol (openTECR)
5. Glyceraldehyde3-phosphate <=> Glycerone-phosphate
  D-glyceraldehyde-3-phosphate aldose-ketose-isomerase, rxn00747; EC 5.3.1.1; dG'0 -1.9 +/- 0.1 kcal/mol (openTECR)
6. 2-Phospho-D-glycerate <=> H2O + Phosphoenolpyruvate
  2-phospho-D-glycerate hydro-lyase (phosphoenolpyruvate-forming), rxn00459; EC 4.2.1.11; dG'0 -0.8 +/- 0.3 kcal/mol (openTECR)
7. ATP + Pyruvate <=> ADP + Phosphoenolpyruvate + H+
  ATP:pyruvate 2-O-phosphotransferase, rxn00148; EC 2.7.1.40; dG'0 4.7 +/- 1.1 kcal/mol (openTECR)
8. 2-Phospho-D-glycerate <=> 3-Phosphoglycerate
  2-Phospho-D-glycerate 2,3-phosphomutase, rxn01106; EC 5.4.2.1, 5.4.2.11, 5.4.2.12; dG'0 -1.4 +/- 0.2 kcal/mol (openTECR)
9. ATP + 3-Phosphoglycerate <=> ADP + 1,3-Bisphospho-D-glycerate
  ATP:3-phospho-D-glycerate 1-phosphotransferase, rxn01100; EC 2.7.2.3; dG'0 4.9 +/- 0.3 kcal/mol (openTECR)
10. NAD + Phosphate + Glyceraldehyde3-phosphate <=> NADH + H+ + 1,3-Bisphospho-D-glycerate
  D-glyceraldehyde-3-phosphate:NAD+ oxidoreductase (phosphorylating), rxn00781; EC 1.2.1.12, 1.2.1.59; dG'0 0.5 +/- 0.6 kcal/mol (openTECR)
11. ATP + beta-D-Glucose <=> ADP + H+ + beta-D-Glucose 6-phosphate
  ATP:beta-D-glucose 6-phosphotransferase, rxn01169; EC 2.7.1.1, 2.7.1.2; dG'0 -3.3 +/- 0.3 kcal/mol (openTECR)
12. beta-D-Glucose 6-phosphate <=> D-fructose-6-phosphate
  beta-D-Glucose 6-phosphate ketol-isomerase, rxn02380; EC 5.3.1.9; dG'0 0.7 +/- 0.3 kcal/mol (openTECR)
13. ADP + H+ => ATP + Pyruvate
  unnamed reaction, rxn47178; dG'0 -293.0 +/- 1.5 kcal/mol (dGPredictor)
14. beta-D-Glucose 6-phosphate <=> beta-D-Fructose 6-phosphate
  glucose-6-phosphate isomerase, rxn20522; EC 5.3.1.9; dG'0 0.7 +/- 0.3 kcal/mol (openTECR)

Classes: Sucrose Degradation; Fermentation to Lactate; Pyruvate Fermentation to Ehanol; Fermentation to Acetate; Fermentation of Pyruvate; Fermentation to Short-Chain Fatty Acids; Fermentation to Alcohols; ; Sugar Degradation; Carboxylate Degradation; Carbohydrate Degradation; Generation of Precursor Metabolite and Energy; Degradation/Utilization/Assimilation

Contained in: homolactic fermentation; Glycolysis

Contains: D-sorbitol biosynthesis I